Tyrosine-Kinase Inhibition of BCR-ABL Pathway (SMP0126944, PW128560)

Organism: Homo sapiens
Category: Metabolite Pathway / Physiological

Description
Tyrosine kinase inhibitors (TKIs) block chemical messengers (enzymes) called tyrosine kinases. Tyrosine kinases help to send growth signals in cells, so blocking them stops the cell growing and dividing. Cancer growth blockers can block one type of tyrosine kinase or more than one type. Tyrosine kinase inhibitors (TKIs) inhibit corresponding kinases from phosphorylating tyrosine residues of their substrates and then block the activation of downstream signaling pathways. Tyrosine kinase enzymes (TKs) can be categorized into receptor tyrosine kinases (RTKs), non-receptor tyrosine kinases (NRTKs), and a small group of dual-specificity kinases (DSK) which can phosphorylate serine, threonine, and tyrosine residues. RTKs are transmembrane receptor that includes vascular endothelial growth factor receptors (VEGFR), platelet-derived growth factor receptors (PDGFR), insulin receptor (InsR) family, and the ErbB receptor family, which includes epidermal growth factor receptors (EGFR) and the human epidermal growth factor receptor-2 (HER2). NRTKs are cytoplasmic proteins that consist of nine families, including Abl, Ack, Csk, Fak, Fes/Fer, Jak, Src, Syk/Zap70, and Tec, with the addition of Brl/Sik, Rak/Frk, Rlk/Txk, and Srm, which fall outside the nine defined families. The most notable example of DSKs is the mitogen-activated protein kinase kinases (MEKs), which are principally involved in the MAP pathways. Kinase inhibitors are either irreversible or reversible. The irreversible kinase inhibitors tend to covalently bind and block the ATP site resulting in irreversible inhibition. The reversible kinase inhibitors can further subdivide into four major subtypes based on the confirmation of the binding pocket as well as the DFG motif. Different binding modes of TKIs include Type I inhibitors: competitively bind to the ATP-binding site of active TKs. The arrangement of the DFG motif in type I inhibitors has the aspartate residue facing the catalytic site of the kinase. Type II inhibitors: bind to inactive kinases, usually at the ATP-binding site. The DFG motif in type II inhibitors protrudes outward away from the ATP-binding site. Due to the outward rotation of the DFG motif, many type II inhibitors can also exploit regions adjacent to the ATP-binding site that would otherwise be inaccessible. Type III inhibitors: do not interact with the ATP-binding pocket. Type III inhibitors exclusively bind to allosteric pockets adjacent to the ATP-binding region. Type IV inhibitors: bind allosteric sites far removed from the ATP-binding pocket. Type V inhibitors: refer to a proposed subset of kinase inhibitors that exhibit multiple binding modes

Compounds and other labels in the diagram
BCR-ABL1; Inhibition; Proliferation; Protein

References
PMID 29126136, PMID 33090752, PMID 1322798, PMID 10051406, PMID 8491186, PMID 10068651, PMID 9628581, PMID 16554811, PMID 22827337, PMID 11868160, PMID 17143285, PMID 1630456, PMID 8378094, PMID 8657152, PMID 8361759